PTGFRN, prostaglandin F2 receptor inhibitor (Homo sapiens)

Lipid-related gene in the LIPID MAPS Proteome Database (LMP005508). Gene ID 5738. UniProt Q9P2B2.

Synonyms: CD315; CD9P-1; EWI-F; FPRP; SMAP-6
Alternate names: prostaglandin F2 receptor negative regulator; CD9 partner 1; glu-Trp-Ile EWI motif-containing protein F; prostaglandin F2-alpha receptor regulatory protein; prostaglandin F2-alpha receptor-associated protein
Map Location: 1p13.1
Function: Inhibits the binding of prostaglandin F2-alpha (PGF2- alpha) to its specific FP receptor, by decreasing the receptor number rather than the affinity constant. Functional coupling with the prostaglandin F2-alpha receptor seems to occur (By similarity).
Similarity: Contains 6 Ig-like C2-type (immunoglobulin-like) domains.
Subcellular Location: Endoplasmic reticulum membrane {ECO
Subunit: Interacts with CD9 and CD81. Also seems to interact with CD63, CD82 and CD151.
GO process: lipid particle organization (IEA)
GO component: cell surface (IDA); endoplasmic reticulum (IEA); Golgi apparatus (IEA); integral component of membrane (IEA)
Domains: Immunoglobulin V-set domain; Immunoglobulin subtype; Immunoglobulin-like domain; Immunoglobulin-like fold